SynGO synapse annotation of Kctd16
GO-CAM causal activity model. Organism: Rattus norvegicus.
Rationale: Subcellular distribution of KCTD16 was assessed in pre-embedding immunoelectron microscopy (Figure 2b) and in immunolabelling of freeze-fracture replicas of the hippocampal CA1 region (Figure 2c). Both techniques localized the anti-KCTD16 immunoreactivity to the plasma membrane of presynaptic and postsynaptic compartments of principal cells that were also stained by anti-GABAB1. Immunogold particles were most abundant at the extrasynaptic plasma membrane of dendritic spines and dendritic shafts of pyramidal cells, but also found at the presynaptic membranes of boutons of putative excitatory cells. No antibody specificity control in manuscript (minus primary or pre-absorption control). Experimental description: Hippocampal sections of adult Wistar rats. Genebank accession number: XP_225971.4 (primary sequence in Supplementary Fig. 4) Epitope used for antibody generation: RYYPRDQGAAVPNSFP (Supplementary Fig. 5)
Gene products: Kctd16

Annotated activities:
1. activity of Kctd16 [PMID 20400944]
   occurs in: postsynaptic membrane (part of hippocampal formation) [PMID 20400944]